Pathway figure: Cellular processes mediated by HSP27, HSP70, and HSP90 proteins in carcinoma
Paper: Heat Shock Proteins in Head and Neck Squamous Cell Carcinoma. Piotr Cierpikowski, et al. Cells. 2025 Dec;14(23). PMC12691176, F1
Candidate Homo sapiens genes, from OCR of the figure and alias matching: FAS, TNF, APAF1, STAT3, MTOR, XIAP, EGF, CTNNB1, CDH1, RHOA, CDH2, FLT3

Caption: The cellular processes mediated by HSP27, HSP70, and HSP90 proteins in carcinoma. (A) Inhibition of apoptosis: HSP27 inhibits apoptosis by interacting with AKT, activating NF-κβ, blocking Bax, cytochrome c, caspase-3, caspase-9, and suppressing FAS, TNF, and TRAIL receptors. HSP70 blocks apoptosis by the activation of the STAT3, BCL-2, and PI3K/AKT/mTOR pathways and suppression of the p38/MAPK pathway, Bax, AIF-1, ASK1, APAF-1 proteins, caspase-3, caspase-9, and Apo-2L/TRAIL. HSP90 inhibits apoptosis by the activation of the PI3K/AKT/mTOR pathway, NF-қβ, survivin, BCL-2 and the suppression of cytochrome c, Bax, XIAP, p53, caspase-3, caspase-8, FAS, and TNF receptors. (B) Epithelial–mesenchymal transition (EMT): HSP27 mediates EMT by the activation of EGF/β-catenin, β-catenin/MMP-3, β-catenin/Slug, NF-κβ, AKT, STAT3, and Twist and the decrease in E-cadherin expression. HSP70 regulates EMT by the activation of MAPK, MMP-2, pSTAT3, N-cadherin, vimentin and downregulation of E-cadherin. HSP90 controls EMT by the activation of the p38/MAPK and PI3K/AKT/mTOR signaling pathways, TNFα, NF-қβ, vimentin, and the inhibition of WNT/β-catenin pathways, and E-cadherin expression. (C) Tumor progression/metastasis: HSP27 promotes tumor progression and the formation of metastasis by the activation of NF-қβ, c-Myc, MMP-2, and MMP-9 and the downregulation of the p53 protein. HSP70 influences tumor progression and formation of metastasis by the activation of RHOA, WNT/β-catenin pathway, STAT3, and MMP-2 and the downregulation of p53 expression. HSP90 effects tumor progression and formation of metastasis by the activation of the RAS/RAF/ERK, PI3K/AKT/mTOR, and MAPK signaling pathways, MMP-2, MMP-9, and telomerase upregulation. (D) Angiogenesis: HSP27 increases angiogenesis by the upregulation of VEGFR2, IL-8, NF-қβ, and HIF-1α. HSP70 promotes angiogenesis by the upregulation of HIF-1α/VEGF activity and IL-5 secretion. HSP90 increases angiogenesis by the activation of HIF-1α, NF-қβ, AKT, VEGF/VEGFR signaling pathway and the upregulation of FLT3, IL-8, and EGFR2
